MNXR173413: Gal-beta1->3GalNAc-beta1->4Gal-beta1->4Glc-beta1->1'Cer galactohydrolase

Reaction: a ganglioside GA1 (d18:1(4E)) (MNXM1104127) + H2O (WATER) = a ganglioside GA2 (d18:1(4E)) (MNXM1104129) + beta-D-galactose (MNXM112)
Not balanced or not checked.
EC numbers: 3.2.1.23 (beta-galactosidase)

The same reaction in each source database:
- ModelSEED rxn15513 (Gal-beta1->3GalNAc-beta1->4Gal-beta1->4Glc-beta1->1'Cer galactohydrolase; R05112): H2O + CPD-19631 = beta D-Galactose + GA2
